Subunit: MSH6
Organism: Homo sapiens

Complexes listed under this subunit:
1. HT_SC_Cluster169: MSH3, MSH2, MSH6 [Compleat, KEGG-MEDICUS]
2. MutS-alpha-PK-zeta complex: MSH2, MSH6, PRKCZ [CORUM, Compleat; PMID 15808853]
3. MSH2-MSH6-PMS1-MLH1 complex: MLH1, MSH2, MSH6, PMS1 [CORUM, Compleat; PMID 10748159]
4. MSH2-MSH6-PMS2-MLH1 complex: MLH1, MSH2, MSH6, PMS2 [CORUM, Compleat; PMID 11441019, 10748159]
5. MSH2/MSH6: MSH2, MSH6 [CORUM, Compleat, ComplexPortal, PDB, SIGNOR, SPIKE, hu.MAP2; PMID 7604264, 8816473, 14755292, 9428522, 8942985; PDB:2o8b, PDB:2o8f, PDB:2O8D, PDB:2O8F, PDB:2O8B, PDB:2O8C, PDB:2o8e, PDB:2O8E]